Reaction: H2O + Propyl glutarate <-> Glutarate + 1-Propanol (SABIO-RK)

Rattus norvegicus: omega-amidase (EC 3.5.1.3).
  - H2O + Propyl glutarate => 1-Propanol + Glutarate; rate law Michaelis-Menten; pH 8, 30 °C; Km(Propyl glutarate) 0.0068 M, Vmax 1.333e-06 mol s^-1 g^-1